MNXR201458: reaction in the MetaNetX namespace

Reaction: N(6)-biotinyl-L-lysyl-[protein] (MNXM1090155) + NAD(+) (MNXM8) + H2O (WATER) = L-lysyl-[protein] (MNXM1091310) + 2''-O-biotinyl-ADP-D-ribose (MNXM1376752) + nicotinamide (MNXM216)
Not balanced or not checked.

The same reaction in each source database:
- Rhea 70479: N(6)-biotinyl-L-lysyl-[protein] + NAD(+) + H2O = 2''-O-biotinyl-ADP-D-ribose + nicotinamide + L-lysyl-[protein]
